Text mining of the figure suggests these Homo sapiens genes: CD19, TREM2, CD40, BCR, LYN, SYK, BTK, BLNK, MTOR, CARD11, BCL10, TRAF6

Caption: B cell receptor signaling pathway with receptors, inhibitors, targets, and other molecules. B cell receptor signaling mediates the canonical pathway for nuclear translocation of the transcription factor NF-κB. Initial activation of the B cell receptor activates Src family kinases and the Syk and Btk tyrosine kinases, which form a signalosome complex with other signaling enzymes and proteins. Btk phosphorylates and activates PLCγ2, which yields the downstream molecules inositol-1,4,5-triphosphate (IP3) and diacylglycerol (DAG) and sensitizes PKCβ due to release of calcium ions. The activated PKC leads to formation of the CBM complex; the IKK complex is then activated, which phosphorylates IκB, allowing it to be ubiquitinated and proteasomally degraded. The p50 and p65-RelA NF-κB heterodimer is then released into the nucleus to induce gene expression
Paper: NF-κB signaling and its relevance to the treatment of mantle cell lymphoma. Swathi Balaji, et al. J Hematol Oncol. 2018;11:83. PMC6002979, Fig. 1
Pathway figure: B cell receptor signaling pathway
